The molecular mechanism involving insulin-induced hepatic Wnt signaling activity through SCD1, palmitoleate and Porcupine
Insulin activates hepatic Wnt/β-catenin signaling through stearoyl-CoA desaturase 1 and Porcupine. Régine Cabrae, et al. Sci Rep. 2020;10:5186. PMC7083857, Figure 5

Model for the molecular mechanism involving insulin-induced hepatic Wnt signaling activity through SCD1, palmitoleate and Porcupine. Insulin stimulates de novo lipogenesis through PI3K/mTORC1 signaling, leading to the expression of the fatty acid desaturase SCD1. This lipogenic enzyme acts as a supplier of palmitoleate used as a substrate by the acyltransferase Porcupine to activate the Wnt signaling pathway. Thus, during refeeding, insulin is an upstream regulator of SCD1, which in concert with Porcupine may stimulate hepatic Wnt/β-catenin activity.

Candidate Homo sapiens genes, from OCR of the figure and alias matching: PORCN, WNT1, WNT5A, WNT6, WNT7A, WNT8A, WNT8B, WNT10B, WNT2B, WNT16, WNT2, WNT3, WNT7B, WNT11, WNT9A, WNT9B, WNT4, WNT10A, WNT5B, WNT3A
